Gluconeogenesis
Signed pathway graph from Reactome. Organism: Homo sapiens.
Genes (8): FBP2, G6PC1, PCK1, PCK2, SLC25A1, SLC25A10, SLC25A11, SLC37A4

- ATP activates or gives rise to (+) phosphate; Oxaloacetate; 1,3-Bisphospho-D-glycerate; ADP
- H2O activates or gives rise to (+) Neuberg ester; alpha-D-Glucose; phosphate; 2-Phospho-D-glycerate
- GTP activates or gives rise to (+) PEP; CO2; GDP
- Pyruvate activates or gives rise to (+) phosphate; ADP; Oxaloacetate
- D-Fructose 2,6-bisphosphate activates or gives rise to (+) phosphate; Neuberg ester
- D-Fructose 2,6-bisphosphate inhibits (-) Neuberg ester
- AMP inhibits (-) Neuberg ester
- Acetyl-CoA activates or gives rise to (+) Oxaloacetate
- FBP2 activates or gives rise to (+) Neuberg ester
- G6PC activates or gives rise to (+) phosphate
- PCK1 activates or gives rise to (+) CO2
- SLC25A1 activates or gives rise to (+) PEP
- SLC25A10 activates or gives rise to (+) L-Malate
- SLC25A11 homodimer activates or gives rise to (+) 2-Oxoglutarate
- SLC37A4 activates or gives rise to (+) alpha-D-Glucose 6-phosphate
- UniProt:Q16822 PCK2 subunit 33 640 33-640 activates or gives rise to (+) GDP
- aspartate aminotransferase, cytoplasmic, holoenzyme activates or gives rise to (+) Oxaloacetate
- aspartate aminotransferase, mitochondrial, holoenzyme activates or gives rise to (+) L-Aspartate
- glucose 6-phosphate isomerase dimer activates or gives rise to (+) alpha-D-Glucose 6-phosphate
- malate dehydrogenase 1 dimer activates or gives rise to (+) Oxaloacetate
- malate dehydrogenase 2 dimer activates or gives rise to (+) DPN
- mitochondrial aspartate glutamate carrier activates or gives rise to (+) L-Glutamate
- phosphoglycerate kinase 1 complex activates or gives rise to (+) ADP
- pyruvate carboxylase holoenzyme activates or gives rise to (+) Oxaloacetate
- triosephosphate isomerase dimer activates or gives rise to (+) Glycerone phosphate
- 1,3-Bisphospho-D-glycerate activates or gives rise to (+) DPN; phosphate; D-Glyceraldehyde 3-phosphate
- CO2 activates or gives rise to (+) phosphate; ADP; Oxaloacetate
- 3-Phospho-D-glycerate activates or gives rise to (+) 1,3-Bisphospho-D-glycerate; ADP
- alpha-D-Glucose 6-phosphate activates or gives rise to (+) alpha-D-Glucose; phosphate
- alpha-D-Glucose activates or gives rise to (+) alpha-D-Glucose
- 2-Phospho-D-glycerate activates or gives rise to (+) 3-Phospho-D-glycerate
- Citrate activates or gives rise to (+) Citrate; PEP
- PEP activates or gives rise to (+) Citrate; 2-Phospho-D-glycerate
- Glycerone phosphate activates or gives rise to (+) D-Fructose 1,6-bisphosphate
- D-Fructose 1,6-bisphosphate activates or gives rise to (+) phosphate; Neuberg ester
- Neuberg ester activates or gives rise to (+) alpha-D-Glucose 6-phosphate
- H+ activates or gives rise to (+) phosphate; D-Glyceraldehyde 3-phosphate; L-Malate; DPN
- D-Glyceraldehyde 3-phosphate activates or gives rise to (+) D-Fructose 1,6-bisphosphate; Glycerone phosphate
- NADH activates or gives rise to (+) phosphate; D-Glyceraldehyde 3-phosphate; L-Malate; DPN
- DPN activates or gives rise to (+) NADH; H+; Oxaloacetate
- phosphate activates or gives rise to (+) phosphate; L-Malate
- L-Malate activates or gives rise to (+) L-Malate; 2-Oxoglutarate; phosphate; NADH; H+; Oxaloacetate
- Oxaloacetate activates or gives rise to (+) L-Malate; DPN; 2-Oxoglutarate; L-Aspartate; PEP; CO2; GDP
- 2-Oxoglutarate activates or gives rise to (+) L-Malate; 2-Oxoglutarate; L-Glutamate; Oxaloacetate
- L-Aspartate activates or gives rise to (+) L-Aspartate; L-Glutamate; Oxaloacetate
- L-Glutamate activates or gives rise to (+) L-Glutamate; 2-Oxoglutarate; L-Aspartate